Organism: Yarrowia lipolytica (strain CLIB 122 / E 150) (Yeast) (Candida lipolytica)

Sub-pathway: AMP from adenine
Step 1 of 1: Adenine phosphoribosyltransferase, gene APT1 (YALI0D05797g), UniProt Q6CA53, EC 2.4.2.7
  AMP + diphosphate = 5-phospho-alpha-D-ribose 1-diphosphate + adenine [RHEA:16609]
  Cofactors: Mg(2+)
  Location: Cytoplasm. Nucleus
  Function: Catalyzes a salvage reaction resulting in the formation of AMP, that is energically less costly than de novo synthesis.

Pathway: AMP biosynthesis via salvage pathway (purine metabolism) in Yarrowia lipolytica (strain CLIB 122 / E 150) (Yeast) (Candida lipolytica).
